Organism: Xanthomonas campestris pv. campestris (strain 8004)

Sub-pathway: D-ribose 5-phosphate from D-ribulose 5-phosphate (non-oxidative stage)
Step 1 of 1: Ribose-5-phosphate isomerase A, gene rpiA (XC_0899), UniProt Q4UYA0, EC 5.3.1.6
  aldehydo-D-ribose 5-phosphate = D-ribulose 5-phosphate [RHEA:14657]
  Evidence for the pathway: by sequence model

Sub-pathway: D-glyceraldehyde 3-phosphate and beta-D-fructose 6-phosphate from D-ribose 5-phosphate and D-xylulose 5-phosphate (non-oxidative stage)
Step 2 of 3: Transaldolase, gene tal (XC_3400), UniProt Q4UR79, EC 2.2.1.2
  D-sedoheptulose 7-phosphate + D-glyceraldehyde 3-phosphate = D-erythrose 4-phosphate + beta-D-fructose 6-phosphate [RHEA:17053]
  Location: Cytoplasm
  Evidence for the pathway: by sequence model

Pathway: pentose phosphate pathway (carbohydrate degradation) in Xanthomonas campestris pv. campestris (strain 8004).
